Organism: Pseudomonas aeruginosa PAO1
Location: Cytoplasmic
General function: regulation of transcription, DNA-templated
Specific function: sequence-specific DNA binding, sequence-specific DNA binding transcription factor activity, DNA binding

Gene Ontology
Function: sequence-specific DNA binding; sequence-specific DNA binding transcription factor activity; DNA binding
Process: regulation of transcription, DNA-templated

Protein: probable transcriptional regulator (PA2332)